MNXR187736: transport of GlcN-GlcN by PTS

Reaction: beta-D-glucosaminyl-(1->4)-D-glucosamine (MNXM13289) [side 1] + 3 H(+) (MNXM1) [side 2] + N(pros)-phospho-L-histidine residue (MNXM726468) [side 2] = chitobiose 6'-phosphate (MNXM148155) [side 2] + Protein-Histidines (MNXM680853) [side 2]
Mass and charge balanced. Transport between compartments.

The same reaction in each source database:
- ModelSEED rxn47960 (transport of GlcN-GlcN by PTS): 2-amino-4-O-(2-amino-2-deoxy-beta-D-glucopyranosyl)-2-deoxy-beta-D-glucopyranose [outside] + PTSH-PHOSPHORYLATED [inside] = Protein-Histidines [inside] + CPD-15993 [inside]
